Methanol
Gallus gallus, Comparative Toxicogenomics Database, MeSH D000432

Interactions in context:
- Methanol affects the reaction [6-hydroxy-5-((p- sulfophenyl)azo)-2-naphthalenesulfonic acid disodium salt affects the polymerization of LYZ protein] (PMID 36058397)

Effects on cell and tissue processes:
- Methanol affects the reaction [6-hydroxy-5-((p- sulfophenyl)azo)-2-naphthalenesulfonic acid disodium salt results in increased amyloid fibril formation] (PMID 36058397)
